Binary Gene Expression Patterning of the Molt Cycle: The Case of Chitin Metabolism
Binary Gene Expression Patterning of the Molt Cycle: The Case of Chitin Metabolism. Shai Abehsera, et al. PLoS One. 2015;10(4):e0122602. PMC4412622, F4

The upper panel shows gene expression patterns in the gastrolith-forming epithelium, while the lower panel shows gene expression patterns in the mandible cuticle-forming epithelium. Enzymes that were found in the transcriptomic library are highlighted in blue for pattern 1111, red for pattern 0110, orange for pattern 1001, green for pattern 0111 and grey for enzymes that did not show any pattern. Enzymes discussed in the text are marked as I for chitin synthase, II for uridylyltransferase, III for chitinase, IV for chitin deacetylase, V for GlcN-6P synthase and VI for GlcN-6P deaminase.

Text mining of the figure suggests these Homo sapiens genes: RABEP2, CHIT1
